Reaction: Methylesterified-homogalacturonan + H2O = H(+) + 1-4-alpha-D-galacturonosyl + methanol
Mass and charge balanced.
Compounds:
- Methylesterified-homogalacturonan (MNXM12261; seedM:cpd27519), C19H24O17*2, charge -2, SMILES [*][C@@H]1[C@H](O)[C@@H](O)[C@@H](O[C@@H]2[C@H](O)[C@@H](O)[C@@H](O[C@@H]3[C@H](O)[C@@H](O)[C@@H]([*])O[C@@H]3C(=O)[O-])O[C@@H]2C(=O)OC)O[C@@H]1C(=O)[O-]
- H2O (WATER; mnx:WATER), H2O, charge 0, SMILES [H]O[H]
- H(+) (MNXM1; mnx:PROTON), H, charge 1, SMILES [H+]
- 1-4-alpha-D-galacturonosyl (MNXM726532; seedM:cpd21755), C18H21O17*2, charge -3, SMILES [*][C@@H]1[C@H](O)[C@@H](O)[C@@H](O[C@@H]2[C@H](O)[C@@H](O)[C@@H](O[C@@H]3[C@H](O)[C@@H](O)[C@@H]([*])O[C@@H]3C(=O)[O-])O[C@@H]2C(=O)[O-])O[C@@H]1C(=O)[O-]
- methanol (MNXM729799; chebi:17790), CH4O, charge 0, SMILES [H]OC([H])([H])[H]

The same reaction in each source database:
- ModelSEED: H2O + Methylesterified-homogalacturonan = H+ + Methanol + 1-4-alpha-D-galacturonosyl

Names: RXN-2102.c; RXN-2102.e; RXN-2102.n; RXN-2102.w; pectinesterase
EC numbers: 3.1.1.11 (pectinesterase)
Source identifiers: ModelSEED rxn23769, ModelSEED rxn38365, ModelSEED rxn38366, ModelSEED rxn38367
MetaNetX MNXR176743
